Ortholog: AraC family transcriptional regulator
KEGG ortholog K13653

Functional classification:
* KEGG Orthology (KO) > Brite Hierarchies > Protein families: genetic information processing > Transcription factors
* Transcription factors > Prokaryotic type > Helix-turn-helix > AraC family

Genes in model organisms:
* Bacillus subtilis subsp. subtilis 168: ydeE

Cross-references:
* COG: COG2207 COG3708
